Candidate Homo sapiens genes, from OCR of the figure and alias matching: NAMPT, SIRT1, BMAL1, CLOCK

Caption: The circadian clock machinery regulates the biosynthesis of NAD+ through control of the NAD+ salvage pathway. BMAL-1:CLOCK heterodimer binds to the promoter region of NAMPT to regulate the rhythmic transcription of this gene and thus the levels of NAD+. Expression of SIRT1 silences the expression of NAMPT (the rate-limiting enzyme in NAD+ biosynthesis), which leads to a decrease in the concentration of NAD+, diminishing the activity of SIRT1. When the activity of SIRT1 decreases significantly, then the activity of CLOCK:BMAL-1 begins to increase, which restores the expression levels of NAMPT and thus completes the cycle. NAMPT: nicotinamide phosphoribosyltransferase; CLOCK: basic helix-loop-helix-PAS transcription factor; BMAL1: Brain and muscle ARNT-like 1 protein; NMN: nicotinamide mononucleotide; NAM: nicotinamide.
Paper: The Pleiotropic Function of Human Sirtuins as Modulators of Metabolic Pathways and Viral Infections. Mohammed Hamed Alqarni, et al. Cells. 2021 Feb;10(2):460. PMC7927137, F5
Pathway figure: Circadian clock machinery regulates the biosynthesis of NAD+ through control of the NAD+ salvage pathway
